Organism: Homo sapiens

Regulation collected from pathway and interaction resources:
- [this gene product] ([this gene product]) acts on [this gene product] [CellChatDB; PMID 32694982, 35253643]
- PCDHA10 (Protocadherin alpha-10) activates [this gene product] [SIGNOR; PMID 16697637]
- PCDHA2 (Protocadherin alpha-2) activates [this gene product] [SIGNOR; PMID 16697637]
- AR (Androgen receptor) regulates transcription of [this gene product] [HTRIdb; PMID 20610535]

Intercellular roles and location: adhesion, cell adhesion, cell surface, cell surface ligand, extracellular, intracellular, plasma membrane, plasma membrane transmembrane, receptor, transmembrane

Target: PCDHGB2
Identifier: Q9Y5G2
Protein name: Protocadherin gamma-B2